Organisms with evidence: Escherichia coli K-12 substr. MG1655
Source: MetaCyc

Reaction steps:
1. a 5,10-methylenetetrahydrofolate + NADH + H+ => a 5-methyltetrahydrofolate + NAD+ (EC 1.5.1.54)
   enzyme: methylene tetrahydrofolate reductase [Moorella thermoacetica], encoded by metF (Q2RJ84) + metV (Q2RJ83) + mvhD (Q2RJ82) + hdrA (Q2RJ81) + hdrB (Q2RJ80) + hdrC (Q2RJ79); cofactors: a [2Fe-2S] iron-sulfur cluster, a [4Fe-4S] iron-sulfur cluster, FAD, FMN
   enzyme: 5,10-methylenetetrahydrofolate reductase, gene not recorded (protein 5.,10-methenyltetrahydrofolate reductase subunit); cofactors: FAD
   follows step 4
2. L-homocysteine + a 5-methyltetrahydrofolate => L-methionine + a tetrahydrofolate (EC 2.1.1.13)
   enzyme: methionine synthase [Escherichia coli], encoded by metH (b4019); cofactors: methylcob(III)alamin, Zn2+; inhibited by L-methionine, 5,6,7,8-tetrahydrofolate; located in cytosol
   enzyme: methionine synthase [Methanothermobacter thermautotrophicus], encoded by metE (MTBMA_c11710); cofactors: a methylcobamide
   enzyme: methionine synthase [Homo sapiens], encoded by MTR (Q99707); cofactors: methylcob(III)alamin
   enzyme: cob(I)alamin-dependent methionine synthase [Corynebacterium glutamicum], encoded by metH (Q8NQD1)
   enzyme: methionine synthase, gene not recorded; cofactors: methylcob(III)alamin
   enzyme: cobalamin-dependent methionine synthase [Rattus norvegicus], encoded by Mtr
   enzyme: cobalamin-dependent methionine synthase [Phaeobacter inhibens], encoded by PGA1_c13350 (I7EYQ6), PGA1_c13370 (I7EW88), PGA1_c16040 (I7E0U3)
3. glycine + a 5,10-methylenetetrahydrofolate + H2O <=> L-serine + a tetrahydrofolate (EC 2.1.2.1)
   enzyme: serine hydroxymethyltransferase [Arabidopsis thaliana], encoded by SHM1 (At4g37930)
   enzyme: serine hydroxymethyltransferase [Saccharomyces cerevisiae], encoded by SHM2 (YLR058C), SHM1 (YBR263W)
   enzyme: 5,10-methylenetetrahydrofolate:glycine hydroxymethyltransferase, gene not recorded (protein serine hydroxymethyltransferase)
   enzyme: serine hydroxymethyltransferase, gene not recorded (protein serine hydroxymethyltransferase subunit); cofactors: a tetrahydrofolate; inhibited by glyoxylate, pyridoxal 5'-phosphate, Na+, K+, Ca2+
   enzyme: serine hydroxymethyltransferase [Homo sapiens], encoded by SHMT2 (P34897); located in mitochondrion
   enzyme: serine hydroxymethyltransferase [Mycoplasma pneumoniae], encoded by glyA (MPN_576); located in cytosol
   enzyme: serine hydroxymethyltransferase [Homo sapiens], encoded by SHMT1 (P34896); located in cytosol
   enzyme: serine hydroxymethyltransferase, gene not recorded
   enzyme: serine hydroxymethyltransferase [Hyphomicrobium methylovorum], encoded by glyA (P34895); cofactors: pyridoxal 5'-phosphate
   enzyme: 5,10-methylenetetrahydrofolate:glycine hydroxymethyltransferase [Escherichia coli], encoded by glyA (b2551); cofactors: pyridoxal 5'-phosphate; inhibited by methylmethanethiosulfonate, 5,5'-dithio-bis-2-nitrobenzoate, chloride (competitive), D-alanine; located in cytosol
   enzyme: serine hydroxymethyltransferase, gene not recorded; cofactors: pyridoxal 5'-phosphate; inhibited by pyridoxamine 5'-phosphate
   enzyme: serine hydroxymethyltransferase [Sinorhizobium meliloti], encoded by glyA1 (R01208); cofactors: pyridoxal 5'-phosphate
   enzyme: 5,10-methylenetetrahydrofolate:glycine hydroxymethyltransferase [Methylobacterium extorquens], encoded by glyA; located in cytosol
   follows step 4
4. glycine + a tetrahydrofolate + NAD+ <=> a 5,10-methylenetetrahydrofolate + ammonium + CO2 + NADH (EC 1.4.1.27)
   enzyme: glycine decarboxylase [Arabidopsis thaliana], encoded by AT2G35370 (At2g35370), AT2G35120 (At2g35120)
   enzyme: glycine cleavage complex [Gallus gallus], encoded by GLDC (P15505) + AMT (P28337) + DLD (Q5ZM32)
   enzyme: glycine cleavage complex [Homo sapiens], encoded by GCSH (P23434) + AMT (P48728) + GLDC (P23378) + DLD (P09622)
   enzyme: gcv system [Escherichia coli], encoded by lpd (b0116) + gcvP (b2903) + gcvT (b2905); located in inner membrane (sensu Gram-negative Bacteria), cytosol
   enzyme: gcv system [Escherichia coli], encoded by gcvH
   enzyme: gcv system [Gallus gallus], encoded by GCSH
   follows step 2, 6
5. a 5,10-methylenetetrahydrofolate + dUMP => dTMP + a 7,8-dihydrofolate (EC 2.1.1.45)
   enzyme: thymidylate synthase [Escherichia coli], encoded by thyA (b2827); cofactors: Mg2+; activated by 2-mercaptoethanol; inhibited by a 5,10-methylenetetrahydrofolate (competitive); located in cytosol
   enzyme: 5,10-methylenetetrahydrofolate:dUMP C-methyltransferase [Pisum sativum], encoded by dhfrts1 (Q8L6F0)
   enzyme: dTMP synthase [Mycobacterium tuberculosis], encoded by thyA (Rv2764c); inhibited by 1843U89, F-dUMP
   enzyme: thymidylate synthase [Glycine max], encoded by DHFR-TS (P51820)
   enzyme: thymidylate synthase [Methanocaldococcus jannaschii], encoded by MJ0757
   enzyme: thymidylate synthase [Homo sapiens], encoded by TYMS (OK/SW-cl.29)
6. a 7,8-dihydrofolate + NADPH + H+ => a tetrahydrofolate + NADP+ (EC 1.5.1.3)
   enzyme: dihydrofolate reductase [Thermotoga maritima], encoded by dyrA (TM_1641); activated by Na+, urea, K+; inhibited by Ca2+, trimethoprim, methotrexate
   enzyme: dihydrofolate reductase [Escherichia coli], encoded by folA (b0048); inhibited by 1-(p-butylphenyl)-2,2-dimethyl-4,6-diamino-1,2-dihydro-s-triazine, Ba2+, Mg2+, spermine, cadaverine, trimethoprim (competitive), 2,4-diamino-6-ethyl-5,3'-(2-trifluoromethyl-4-sulphonamidophenoxy)prop-1'-yloxypyrimidine, 5-[[4-methoxy-3-(phenylmethoxy)phenyl]methyl]-2,4-pyrimidinediamine, putrescine, Cs+, pyrimethamine (competitive), 1,4-bis-{[N-(1-imino-1-guanidino-methyl)]sulfanylmethyl}-3,6-dimethyl-benzene (competitive), Rb+, Na+, 2,4-diamino-6-ethyl-5,3'-(2-trifluoromethylphenoxy)prop-1'-yloxypyrimidine (competitive), methotrexate (competitive), 2,4-diamino-6-methyl-5,3'-(3-trifluoromethylphenoxy)prop-1'-yloxypyrimidine (competitive), K+, 2,4-diamino-6-methyl-5,3'-(3-nitrophenoxy)prop-1'-yloxypyrimidine (competitive), ethylenediamine, 2,4-diamino-6-methyl-5,3'-(2-trifluoromethylphenoxy)prop-1'-yloxypyrimidine (competitive), 2,4-diamino-6-ethyl-5,3'-(2-cyclohexylphenoxy)prop-1'-yloxypyrimidine (competitive), Ca2+, spermidine; located in cytosol
   enzyme: dihydrofolate reductase [Pisum sativum], encoded by dhfrts1 (Q8L6F0); inhibited by methotrexate
   enzyme: dihydrofolate reductase [Glycine max], encoded by DHFR-TS (P51820)
   enzyme: dihydrofolate reductase [Escherichia coli], encoded by folM (b1606); inhibited by methotrexate (competitive); located in cytosol
   enzyme: dihydrofolate reductase [Homo sapiens], encoded by DHFR (P00374), DHFRL1 (Q86XF0)
7. a 5,10-methylenetetrahydrofolate + NADP+ <=> a 5,10-methenyltetrahydrofolate + NADPH (EC 1.5.1.5)
   enzyme: NADP-dependent methylenetetrahydrofolate dehydrogenase, gene not recorded (protein FolD)
   enzyme: methylenetetrahydrofolate dehydrogenase [Homo sapiens], encoded by MTHFD1 (P11586)
   enzyme: NADP+-dependent methylenetetrahydrofolate dehydrogenase [Moorella thermoacetica], encoded by folD (Moth_1516); inhibited by NAD+ (competitive)
   enzyme: methylenetetrahydrofolate dehydrogenase [Bacillus methanolicus], encoded by folD (I3EAB7)
   enzyme: methylenetetrahydrofolate dehydrogenase [Escherichia coli], encoded by folD (b0529); inhibited by 10-formyl-tetrahydrofolate mono-L-glutamate, ATP (competitive), tris, GTP, IMP, 2-mercaptoethanol; located in cytosol
   enzyme: methylenetetrahydrofolate dehydrogenase, gene not recorded (protein methylenetetrahydrofolate dehydrogenase subunit); inhibited by ATP
   enzyme: methylenetetrahydrofolate dehydrogenase [Mycoplasma pneumoniae], encoded by folD (MPN_017)
   enzyme: NADP-dependent methylene tetrahydrofolate dehydrogenase [Methylobacterium extorquens], encoded by mtdA (MexAM1_META1p1728)
   enzyme: 5,10-methylenetetrahydrofolate:NADP+ oxidoreductase, gene not recorded (protein CYC subunits)
   enzyme: methylenetetrahydrofolate dehydrogenase, encoded by folD
   enzyme: methylenetetrahydrofolate dehydrogenase [Pisum sativum], encoded by AF030516; located in cytosol
   follows step 4
8. a (6S)-5-formyltetrahydrofolate + ATP => a 5,10-methenyltetrahydrofolate + ADP + phosphate (EC 6.3.3.2)
   enzyme: 5-formyltetrahydrofolate cycloligase, gene not recorded
   enzyme: 5-formyltetrahydrofolate cyclo-ligase [Escherichia coli], encoded by fau (b2912)
   enzyme: 5,10-methenyltetrahydrofolate synthetase, gene not recorded; activated by ATPγS (allosteric)
   enzyme: methenyltetrahydrofolate synthetase, gene not recorded
   enzyme: 5-formyltetrahydrofolate cyclo-ligase [Saccharomyces cerevisiae], encoded by FAU1
   enzyme: 5-formyltetrahydrofolate cyclo-ligase [Arabidopsis thaliana], encoded by AtFCL; located in mitochondrion
   enzyme: 5-formyltetrahydrofolate cyclo-ligase [Solanum lycopersicum], encoded by LeFCL; located in mitochondrion
9. a 5,10-methenyltetrahydrofolate + H2O <=> an N10-formyltetrahydrofolate + H+ (EC 3.5.4.9)
   enzyme: methenyltetrahydrofolate cyclohydrolase [Escherichia coli], encoded by folD (b0529); inhibited by 10-formyl-tetrahydrofolate mono-L-glutamate (competitive); located in cytosol
   enzyme: methenyltetrahydrofolate cyclohydrolase [Moorella thermoacetica], encoded by folD (Moth_1516)
   enzyme: methenyltetrahydrofolate cyclohydrolase [Homo sapiens], encoded by MTHFD2 (P13995); located in mitochondrion
   enzyme: methenyl tetrahydrofolate cyclohydrolase [Methylobacterium extorquens], encoded by fchA (MexAM1_META1p1729)
   enzyme: 5,10-methenyl-tetrahydropteroyl-[γ-Glu] 5-hydrolase (decyclizing), gene not recorded (protein CYC subunits); inhibited by 7,8-dihydrofolate monoglutamate (competitive)
   enzyme: methenyl tetrahydrofolate cyclohydrolase, gene not recorded (protein FolD)
   enzyme: methenyltetrahydrofolate cyclohydrolase [Bacillus methanolicus], encoded by folD (I3EAB7)
   enzyme: methenyltetrahydrofolate cyclohydrolase [Homo sapiens], encoded by MTHFD1 (P11586)
   enzyme: methenyltetrahydrofolate cyclohydrolase [Mycoplasma pneumoniae], encoded by folD (MPN_017)
   enzyme: 5,10-methenyltetrahydrofolate 5-hydrolase (decyclizing), gene not recorded (protein CYC subunits)
   enzyme: methenyltetrahydrofolate cyclohydrolase, encoded by folD
   enzyme: methenyltetrahydrofolate cyclohydrolase [Pisum sativum], encoded by AF030516; located in cytosol
   follows step 7

Genes (49): metF, metV, mvhD, hdrA, hdrB, hdrC, metH, metE, MTR, Mtr, PGA1_c13350, PGA1_c13370, PGA1_c16040, SHM1, SHM2, SHMT2, glyA, SHMT1, glyA1, AT2G35370, GLDC, AMT, DLD, GCSH, lpd, gcvP, gcvT, AT2G35120, gcvH, thyA, dhfrts1, DHFR-TS, MJ0757, TYMS, dyrA, folA, folM, DHFR, DHFRL1, MTHFD1, folD, mtdA, AF030516, fau, FAU1, AtFCL, LeFCL, MTHFD2, fchA

The pathway described above is: folate transformations III (E. coli)

Identifier: 1CMET2-PWY
Synonyms: N10-formyl-THF biosynthesis; N10-formyl-tetrahydrofolate biosynthesis
Pathway class: Folate Transformations
Expected taxonomic range: Fungi; Metazoa; Bacteria
References: PMID 17645794, 7868604

Summary:
General Background

Folates are tripartite molecules comprising pterin, p-aminobenzoate (pABA), and glutamate moieties. In natural folates the pterin ring exists in the dihydro or tetrahydro state. Folate usually has a gamma-linked polyglutamyl tail of up to eight residues attached to the first glutamate. The one-carbon units (methyl or formyl) are either attached to the N-5 of the pterin moiety, to the N-10 of the pABA moiety or bridged in between these two (e.g., 5,10-methenyl or methylene-THF). 10-formyl-tetrahydrofolates are involved in tetrahydrofolate, purine and formate synthesis [PMID 7868604, 17645794].

About This Pathway

The formation of the formyl and methyl derivatives of tetrahydrofolate (vitamin B9) directly involved in or representing sidesteps of the biosynthesis of this vital cofactor is displayed in this pathway. Conversion of 10-formyl-tetrahydrofolate to tetrahydrofolate occurs either directly through hydrolysis or via 5-methyl-tetrahydrofolate in several steps [PMID 7868604, 17645794].
